Class: enzyme

Ligands:
GSK690693 (inhibitor, inhibition; pIC50 8.3; human; PMID 18800763)

Target: protein kinase X-linked
Family: Protein kinase A (PKA) family
Genes: human PRKX; mouse Prkx; rat Prkx